Tyrosine metabolism (pathway)

ModelSEED model template for human. Each reaction is followed by the functional roles that bring it into a model.

O2 + 2 p-hydroxyphenylpyruvate <=> 2 CO2 + 2 4-Hydroxyphenylacetate (rxn00033; conditional)
ATP + CoA + 4-Hydroxyphenylacetate <=> PPi + AMP + 4-Hydroxyphenylacetyl-CoA (rxn01946; conditional)
L-Glutamate + 4-Hydroxyphenylacetyl-CoA <=> CoA + H+ + p-Hydroxyphenylacetylglutamate (rxn03267; conditional)
H2O + NAD + Gentisate aldehyde <=> NADH + 2 H+ + Gentisate (rxn01918; conditional)
H+ + Gentisate <=> CO2 + Quinol (rxn01803; conditional)
H2O2 + H+ + Gentisate <=> H2O + O2 + Gentisate aldehyde (rxn01920; conditional)
  requires: aldehyde oxidase (EC 1.2.3.1)
O2 + Gentisate <=> H+ + Maleylpyruvate (rxn01919; conditional)
  requires: gentisate 1,2-dioxygenase (EC 1.13.11.4)
Maleylpyruvate <=> 3-Fumarylpyruvate (rxn02728; conditional)
H2O + 3-Fumarylpyruvate <=> Pyruvate + H+ + Fumarate (rxn00801; conditional)
2,4-Dihydroxyhept-2-enedioate => Pyruvate + 4-Oxobutanoate (rxn01203; conditional)
  requires: 2,4-dihydroxyhept-2-ene-1,7-dioic acid aldolase (EC 4.1.2.-)
2,4-Dihydroxyhept-2-enedioate => H2O + 2-Oxohept-3-enedioate (rxn02883; conditional)
  requires: 2-oxo-hepta-3-ene-1,7-dioic acid hydratase (EC 4.2.-.-)
H2O + 2-Hydroxyhepta-2,4-dienedioate <=> 2,4-Dihydroxyhept-2-enedioate (rxn04706; conditional)
4-Maleylacetoacetate <=> Fumarylacetoacetate (rxn02276; conditional)
H+ + Fumarate + Acetoacetate <=> H2O + Fumarylacetoacetate (rxn00993; conditional)
H2O2 + 2 L-Diiodotyrosine <=> 2 H2O + T4 + Dehydroalanine (rxn02295; conditional)
  requires: iodide peroxidase (EC 1.11.1.8)
NADP + HPL <=> NADPH + H+ + p-hydroxyphenylpyruvate (rxn02394; conditional)
  requires: (R)-4-hydroxyphenyllactate dehydrogenase (EC 1.1.1.222) OR hydroxyphenylpyruvate reductase (EC 1.1.1.237)
H+ + p-hydroxyphenylpyruvate <=> CO2 + 4-Hydroxyphenylacetaldehyde (rxn02396; conditional)
H2O + NAD + 4-Hydroxyphenylacetaldehyde => NADH + 2 H+ + 4-Hydroxyphenylacetate (rxn01943; conditional)
  requires: 4-hydroxyphenylacetaldehyde dehydrogenase (EC 1.2.1.53)
p-hydroxyphenylpyruvate <=> 4-Hydroxy-enol-phenylpyruvate (rxn02397; conditional)
  requires: phenylpyruvate tautomerase (EC 5.3.2.1)
L-Dopachrome <=> DHICA (rxn02610; conditional)
H+ + L-Dopachrome <=> CO2 + DHI (rxn02611; gapfilling)
O2 + 2 DHI <=> 2 H2O + 2 Indole-5,6-quinone (rxn03337; conditional)
  requires: monophenol monooxygenase (EC 1.14.18.1)
O2 + Indole-5,6-quinone <=> H2O + Eumelanin (rxn15499; gapfilling)
S-Adenosyl-L-methionine + N-Methyltyramine <=> S-Adenosyl-homocysteine + H+ + Hordenine (rxn02771; conditional)
2-Hydroxyhepta-2,4-dienedioate => 2-Oxohept-3-enedioate (rxn02885; conditional)
  requires: 2-hydroxyhepta-2,4-diene-1,7-dioate isomerase (EC 5.3.3.-)
NAD + Tyrosol <=> NADH + H+ + 4-Hydroxyphenylacetaldehyde (rxn02996; conditional)
  requires: aryl-alcohol dehydrogenase (EC 1.1.1.90)
H2O + NADP + 4-Hydroxyphenylacetaldehyde <=> NADPH + 2 H+ + 4-Hydroxyphenylacetate (rxn01944; conditional)
H2O + NAD + 5-Carboxymethyl-2-hydroxymuconic semialdehyde => NADH + 2 H+ + 5-Carboxymethyl-2-hydroxymuconate (rxn03055; conditional)
  requires: 5-carboxymethyl-2-hydroxymuconate semialdehyde dehydrogenase (EC 1.2.1.60) OR 2-hydroxy-4-carboxymuconate semialdehyde hemiacetal dehydrogenase (EC 1.1.1.312)
5-Carboxymethyl-2-hydroxymuconate <=> 5-Carboxy-2-oxohept-3-enedioate (rxn03040; conditional)
  requires: 5-carboxymethyl-2-hydroxymuconate delta-isomerase (EC 5.3.3.10)
H+ + 5-Carboxy-2-oxohept-3-enedioate => CO2 + 2-Hydroxyhepta-2,4-dienedioate (rxn03041; conditional)
  requires: 5-carboxymethyl-2-oxo-hex-3- ene-1,7-dioate decarboxylase (EC 4.1.1.68)
H2O + NADP + 5-Carboxymethyl-2-hydroxymuconic semialdehyde <=> NADPH + 2 H+ + 5-Carboxymethyl-2-hydroxymuconate (rxn03056; conditional)
  requires: 2-hydroxy-4-carboxymuconate semialdehyde hemiacetal dehydrogenase (EC 1.1.1.312)
NAD + 4-(L-Alanin-3-yl)-2-hydroxy-cis,cis-muconate 6-semialdehyde <=> NADH + H+ + Stizolobate (rxn03153; conditional)
  requires: stizolobate synthase (EC 1.13.11.29)
NADPH + H+ + Stizolobate <=> NADP + 4-(L-Alanin-3-yl)-2-hydroxy-cis,cis-muconate 6-semialdehyde (rxn03154; conditional)
  requires: stizolobate synthase (EC 1.13.11.29)
NAD + 5-(L-Alanin-3-yl)-2-hydroxy-cis,cis-muconate 6-semialdehyde <=> NADH + H+ + Stizolobinate (rxn03155; conditional)
  requires: stizolobinate synthase (EC 1.13.11.30)
NADPH + H+ + Stizolobinate <=> NADP + 5-(L-Alanin-3-yl)-2-hydroxy-cis,cis-muconate 6-semialdehyde (rxn03156; conditional)
  requires: stizolobinate synthase (EC 1.13.11.30)
NAD + 3,4-Dihydroxyphenylethyleneglycol <=> NADH + H+ + 3,4-Dihydroxymandelaldehyde (rxn03333; conditional)
  requires: alcohol dehydrogenase (EC 1.1.1.1)
H2O + NAD + 3,4-Dihydroxymandelaldehyde <=> NADH + 2 H+ + Dihydroxymandelic acid (rxn03335; conditional)
S-Adenosyl-L-methionine + Dihydroxymandelic acid <=> S-Adenosyl-homocysteine + H+ + Vanillylmandelic acid (rxn03339; conditional)
S-Adenosyl-L-methionine + 3,4-Dihydroxyphenylethyleneglycol <=> S-Adenosyl-homocysteine + H+ + 3-Methoxy-4-hydroxyphenylethyleneglycol (rxn03334; conditional)
H+ + L-Diiodotyrosine + HI <=> I2 + 3-Iodo-L-tyrosine (rxn06542; conditional)
  requires: iodide peroxidase (EC 1.11.1.8)
H2O2 + L-Diiodotyrosine + 3-Iodo-L-tyrosine <=> 2 H2O + Dehydroalanine + T3 (rxn02779; conditional)
  requires: iodide peroxidase (EC 1.11.1.8)
UDP-glucose + Tyrosol <=> UDP + H+ + Salidroside (rxn11646; conditional)
5,6-Indolequinone-2-carboxylic acid <=> Eumelanin (rxn15631; gapfilling)
O2 + 2 L-Tyrosine <=> 2 L-Dopa (rxn00024; conditional)
  requires: catechol oxidase (EC 1.10.3.1)
O2 + 2 L-Dopa <=> 2 H2O + 2 Dopaquinone (rxn00036; conditional)
  requires: catechol oxidase (EC 1.10.3.1)
Dopaquinone <=> H+ + Leucodopachrome (rxn11972; gapfilling)
L-Dopa + L-Dopachrome <=> Dopaquinone + Leucodopachrome (rxn02609; gapfilling)
L-Cysteine + Dopaquinone <=> Cysteinyldopa (rxn15819; gapfilling)
Cysteinyldopa <=> Phaeomelanin (rxn15820; gapfilling)
H2O + L-Tyrosine <=> NH3 + Pyruvate + Phenol (rxn00521; conditional)
  requires: tyrosine phenol-lyase (EC 4.1.99.2)
H+ + L-Tyrosine => CO2 + Tyramine (rxn00529; conditional)
  requires: Aromatic-L-amino-acid decarboxylase (EC 4.1.1.28)
H2O + O2 + Tyramine => NH3 + H2O2 + 4-Hydroxyphenylacetaldehyde (rxn01715; conditional)
  requires: Monoamine oxidase (1.4.3.4) OR monoamine oxidase (EC 1.4.3.4)
L-Tyrosine <=> beta-Tyrosine (rxn00531; conditional)
O2 + L-Tyrosine + Tetrahydrobiopterin <=> H2O + Dihydrobiopterin + L-Dopa (rxn01326; conditional)
O2 + L-Dopa <=> H+ + 4-(L-Alanin-3-yl)-2-hydroxy-cis,cis-muconate 6-semialdehyde (rxn01494; conditional)
  requires: stizolobate synthase (EC 1.13.11.29)
O2 + L-Dopa <=> H+ + 5-(L-Alanin-3-yl)-2-hydroxy-cis,cis-muconate 6-semialdehyde (rxn01495; conditional)
  requires: stizolobinate synthase (EC 1.13.11.30)
2-Oxoglutarate + L-Dopa <=> L-Glutamate + 3-(3,4-Dihydroxyphenyl)pyruvate (rxn01496; conditional)
NAD + 3-(3,4-Dihydroxyphenyl)lactate <=> NADH + H+ + 3-(3,4-Dihydroxyphenyl)pyruvate (rxn02419; conditional)
  requires: hydroxyphenylpyruvate reductase (EC 1.1.1.237)
O2 + L-Tyrosine <=> H2O + Dopaquinone (rxn01497; conditional)
  requires: catechol oxidase (EC 1.10.3.1) OR monophenol monooxygenase (EC 1.14.18.1)
H+ + L-Dopa <=> CO2 + Dopamine (rxn01499; conditional)
O2 + L-Ascorbate + H+ + Dopamine <=> H2O + Dehydroascorbate + Arterenol (rxn01839; conditional)
H2O + O2 + Arterenol <=> NH3 + H2O2 + 3,4-Dihydroxymandelaldehyde (rxn01836; conditional)
H2O + NADP + 3,4-Dihydroxymandelaldehyde <=> NADPH + 2 H+ + Dihydroxymandelic acid (rxn03336; conditional)
S-Adenosyl-L-methionine + Tyramine <=> S-Adenosyl-homocysteine + H+ + N-Methyltyramine (rxn01717; conditional)
S-Adenosyl-L-methionine + Arterenol <=> S-Adenosyl-homocysteine + H+ + L-Adrenaline (rxn01837; conditional)
H2O + O2 + L-Adrenaline <=> H2O2 + Methanamine + 3,4-Dihydroxymandelaldehyde (rxn02087; conditional)
S-Adenosyl-L-methionine + Arterenol <=> S-Adenosyl-homocysteine + H+ + L-Normetanephrine (rxn01838; conditional)
H2O + O2 + L-Normetanephrine <=> NH3 + H2O2 + 3-Methoxy-4-hydroxyphenylglycolaldehyde (rxn03345; conditional)
H2O + NAD + 3-Methoxy-4-hydroxyphenylglycolaldehyde <=> NADH + 2 H+ + Vanillylmandelic acid (rxn03343; conditional)
S-Adenosyl-L-methionine + L-Adrenaline <=> S-Adenosyl-homocysteine + H+ + L-Metanephrine (rxn02088; conditional)
H2O + O2 + L-Metanephrine <=> H2O2 + Methanamine + 3-Methoxy-4-hydroxyphenylglycolaldehyde (rxn03346; conditional)
H2O + NADP + 3-Methoxy-4-hydroxyphenylglycolaldehyde <=> NADPH + 2 H+ + Vanillylmandelic acid (rxn03344; conditional)
S-Adenosyl-L-methionine + Dopamine <=> S-Adenosyl-homocysteine + H+ + 3-Methoxytyramine (rxn02994; conditional)
H2O + O2 + 3-Methoxytyramine <=> NH3 + H2O2 + 3-Methoxy-4-hydroxyphenylacetaldehyde (rxn03342; conditional)
Glycine + 4-Hydroxyphenylacetyl-CoA <=> CoA + H+ + p-Hydroxyphenylacetylglycine (rxn03268; conditional)
H+ + 3-Iodo-L-tyrosine + HI <=> L-Tyrosine + I2 (rxn06409; conditional)
  requires: iodide peroxidase (EC 1.11.1.8)
NADH + H+ + L-Dopa <=> NAD + NH3 + Dihydrocaffeic acid (rxn14069; conditional)
Dihydrocaffeic acid => 3-(3,4-Dihydroxyphenyl)lactate (rxn15818; gapfilling)